Tryptophan catabolism and the kynurenine (Kyn) pathway
Amino acid metabolism and signalling pathways: potential targets in the control of infection and immunity. Daniel Tomé. Nutr Diabetes. 2021;11:20. PMC8223530, F2

In mammals, the Kyn pathway is the major route for Trp catabolism. Alternatively, Trp can be converted by tryptophan hydroxylase-1 to 5-hydroxytryptophan, a precursor in the pathway for the synthesis of serotonin and melatonin.
